Possible Homo sapiens genes, matched automatically to the figure's text: PTEN, PDK1, BAD, GSK3B, STAT3, SIRT1, KEAP1, CAT

Caption: Schematic illustration for the effects of Actinidia deliciosa (kiwi) extract on pathways related to T2DM. HFD/STZ-induced hyperglycemia, dyslipidemia, cellular stress, and insulin resistance caused the inhibition of PTEN and activation of SIRT-1. (↑&⊕): upregulated targets; (↓&┴) downregulated targets. T2D Type: II diabetes, HFD: high-fat diet, STZ: streptozotocin; PTEN: phosphatase and tensin homolog, IRS-1: insulin receptor substrate 1, PIP2: phosphatidylinositol 4,5-bisphosphate, PIP3: phosphatidylinositol (3,4,5)-trisphosphate, PDK1: pyruvate dehydrogenase kinase 1, AKT: serine/threonine-protein kinase, BAD: BCL2-associated agonist of cell death, GSK3β: glycogen synthase kinase-3 beta, AGER1: advanced glycated end-product receptor 1, GLUT4: glucose transporter type 4, SIRT1: silent information regulator 1, STAT3: signal transducer and activator of transcription 3, FOXO: forkhead box O transcription factors; Keap1: Kelch-like ECH-associated protein 1, Nrf2: nuclear factor erythroid 2-related factor 2, NF-κβ: nuclear factor kappa-beta, PI3K: phosphoinositide 3-kinases, mTORC1: mammalian target of rapamycin complex 1, LKB1: liver kinase B1 also known as serine/threonine kinase 11 (STK11), AMPK: AMP-activated protein kinase, IKKα/β: IKK kinases, ER: endoplasmic reticulum, GSH: glutathione, GPx: glutathione peroxidase, CAT: catalase, and TAC: total antioxidant capacity.
Paper: Actinidia deliciosa Extract as a Promising Supplemental Agent for Hepatic and Renal Complication-Associated Type 2 Diabetes (In Vivo and In Silico-Based Studies). Eman Fawzy El Azab, et al. Int J Mol Sci. 2023 Sep;24(18):13759. PMC10530616, F15
Pathway figure: Schematic illustration for the effects of Actinidia deliciosa (kiwi) extract on pathways related to T2DM
